Metabolic pathways (part 16 of 19)
Source: KEGG, through Pathway Commons. Organism: Homo sapiens.
These relations were computed from reaction records, so a cited paper may support only one of the underlying steps.

Relations between its molecules:
- ALDH3A2 controls production of (5-hydroxyindol-3-yl)acetaldehyde, (5-hydroxyindol-3-yl)acetic acid, 3-chloroacrylic acid, 4-Acetamidobutanoate, 4-acetamidobutanal, Cis-3-chloroacrylic-acid, D-glucaric acid, D-glucurono-6,3-lactone, acetaldehyde, acetic acid, chloroacetaldehyde, chloroacetic acid, cis-3-Chloroallyl aldehyde, indol-3-ylacetaldehyde, indole-3-acetic acid, trans-3-Chloroallyl aldehyde.
- ALDH4A1 controls production of (S)-1-Pyrroline-5-carboxylic acid, L-1-Pyrroline-3-hydroxy-5-carboxylic acid, L-erythro-4-Hydroxy-glutamic acid, L-glutamic acid.
- ALDH5A1 controls production of succinic acid, succinic semialdehyde.
- ALDH6A1 controls production of 3-Oxopropanoate, acetyl-CoA, coenzyme A; propionyl-CoA [PMID 1527093, 10947204].
- ALDH7A1 controls production of Holo-Lys2, L-2-Aminoadipate, L-2-Aminoadipate adenylate, adenosine 5'-monophosphate, alpha-Aminoadipoyl-S-acyl enzyme; L-allysine [PMID 2160277].
- ALDOC controls production of D-Fructose 1,6-bisphosphate, D-Fructose 1-phosphate, D-erythrose 4-phosphate, D-glyceraldehyde 3-phosphate, beta-D-fructofuranose 1,6-bisphosphate, dihydroxyacetone phosphate, sedoheptulose 1,7-bisphosphate; D-glyceraldehyde [PMID 4982047].
- ALG1 controls production of GDP-alpha-D-mannose, N,N'-diacetylchitobiosyldiphosphodolichol; beta-D-mannosyldiacetylchitobiosyldiphosphodolichol [PMID 10704531, 14709599, 14973778, 14973782].
- ALG10 controls production of G00008, G10599, dolichyl beta-D-glucosyl phosphate, dolichyl phosphate, glycan G00008, glycan G10599.
- ALG11 controls production of (alpha-D-mannosyl)4-beta-D-mannosyldiacetylchitobiosyldiphosphodolichol, G00006, GDP-alpha-D-mannose, alpha-D-Man-(1->3)-[alpha-D-Man-(1->6)]-beta-D-Man-(1->4)-beta-D-GlcNAc-(1->4)-2-alpha-D-GlcNAc(PP-Dol), zinc protoporphyrin.
- ALG12 controls production of G10596, G10597, alpha-Man-(1->2)-alpha-Man-(1->2)-alpha-Man-(1->3)-[alpha-Man-(1->2)-alpha-Man-(1->3)-alpha-Man-(1->6)]-beta-Man-(1->4)-beta-GlcNAc-(1->4)-alpha-GlcNAc(PP-Dol), alpha-Man-(1->2)-alpha-Man-(1->2)-alpha-Man-(1->3)-[alpha-Man-(1->6)-[alpha-Man-(1->2)-alpha-Man-(1->3)]-alpha-Man-(1->6)]-beta-Man-(1->4)-beta-GlcNAc-(1->4)-alpha-GlcNAc(PP-Dol), dolichyl D-mannosyl phosphate, dolichyl phosphate.
- Each of ALG13, ALG14 controls production of N,N'-diacetylchitobiosyldiphosphodolichol, N-acetyl-D-glucosaminyldiphosphodolichol, UDP, UDP-N-acetyl-alpha-D-glucosamine.
- ALG2 controls production of GDP-alpha-D-mannose, alpha-D-mannosyl-beta-D-mannosyldiacetylchitobiosyldiphosphodolichol, beta-D-mannosyldiacetylchitobiosyldiphosphodolichol; alpha-D-Man-(1->3)-[alpha-D-Man-(1->6)]-beta-D-Man-(1->4)-beta-D-GlcNAc-(1->4)-2-alpha-D-GlcNAc(PP-Dol) [PMID 12684507, 16878994, 19282279].
- ALG3 controls production of (alpha-D-mannosyl)4-beta-D-mannosyldiacetylchitobiosyldiphosphodolichol, G00006, G10595, dolichyl D-mannosyl phosphate, dolichyl phosphate, glycan G10595.
- ALG5 controls production of Glucose, UDP, UDP-D-glucose, UDPglucose, dolichyl phosphate; dolichyl beta-D-glucosyl phosphate [PMID 8280060, 10359825].
- ALG6 controls production of G00007, alpha-D-Glcp-(1->3)-alpha-D-Manp-(1->2)-alpha-D-Manp-(1->2)-alpha-D-Manp-(1->3)-[alpha-D-Manp-(1->2)-alpha-D-Manp-(1->3)-[alpha-D-Manp-(1->2)-alpha-D-Manp-(1->6)]-alpha-D-Manp-(1->6)]-beta-D-Manp-(1->4)-beta-D-GlcpNAc-(1->4)-alpha-D-GlcpNAc, alpha-Man-(1->2)-alpha-Man-(1->2)-alpha-Man-(1->3)-[alpha-Man-(1->2)-alpha-Man-(1->3)-[alpha-Man-(1->2)-alpha-Man-(1->6)]-alpha-Man-(1->6)]-beta-Man-(1->4)-beta-GlcNAc-(1->4)-alpha-GlcNAc(PP-Dol), dolichyl beta-D-glucosyl phosphate, dolichyl phosphate.
- ALG8 controls production of G10599, alpha-D-Glcp-(1->3)-alpha-D-Manp-(1->2)-alpha-D-Manp-(1->2)-alpha-D-Manp-(1->3)-[alpha-D-Manp-(1->2)-alpha-D-Manp-(1->3)-[alpha-D-Manp-(1->2)-alpha-D-Manp-(1->6)]-alpha-D-Manp-(1->6)]-beta-D-Manp-(1->4)-beta-D-GlcpNAc-(1->4)-alpha-D-GlcpNAc, dolichyl beta-D-glucosyl phosphate, dolichyl phosphate, glycan G10599.
- ALG9 controls production of G00007, G10595, G10596, G10597, alpha-Man-(1->2)-alpha-Man-(1->2)-alpha-Man-(1->3)-[alpha-Man-(1->2)-alpha-Man-(1->3)-[alpha-Man-(1->2)-alpha-Man-(1->6)]-alpha-Man-(1->6)]-beta-Man-(1->4)-beta-GlcNAc-(1->4)-alpha-GlcNAc(PP-Dol), alpha-Man-(1->2)-alpha-Man-(1->2)-alpha-Man-(1->3)-[alpha-Man-(1->2)-alpha-Man-(1->3)-alpha-Man-(1->6)]-beta-Man-(1->4)-beta-GlcNAc-(1->4)-alpha-GlcNAc(PP-Dol), alpha-Man-(1->2)-alpha-Man-(1->2)-alpha-Man-(1->3)-[alpha-Man-(1->6)-[alpha-Man-(1->2)-alpha-Man-(1->3)]-alpha-Man-(1->6)]-beta-Man-(1->4)-beta-GlcNAc-(1->4)-alpha-GlcNAc(PP-Dol), dolichyl D-mannosyl phosphate, dolichyl phosphate, glycan G10595.
- ALLC controls production of (-)-ureidoglycolic acid, allantoic acid, urea.
- ALOX12 controls production of 12(S)-HPETE [PMID 2217179, 2318885, 2377602, 8334154]; arachidonic acid.
- ALOX12B controls production of arachidonic acid; 12(R)-HPETE [PMID 9618483].
- ALOX15B controls production of 8(S)-HPETE, arachidonic acid.
- ALPI controls production of 7,8-dihydroneopterin.
- AMACR controls production of (25R)-3alpha,7alpha,12alpha-trihydroxy-5beta-cholestan-26-oyl-CoA, (25R)-3alpha,7alpha-Dihydroxy-5beta-cholestanoyl-CoA, (25S)-3alpha,7alpha,12alpha-Trihydroxy-5beta-cholestan-26-oyl-CoA, (25S)-3alpha,7alpha-Dihydroxy-5beta-cholestanoyl-CoA.
- AMD1 controls production of S-Adenosyl-L-methionine, S-adenosylmethioninamine.
- AMDHD1 controls production of 3-(4-oxo-4,5-dihydro-1H-imidazol-5-yl)propanoic acid, N-Formimino-L-glutamate.
- AMT controls production of (6R)-5,10-methylenetetrahydrofolic acid, L-Tetrahydro-folic acid; ammonia [PMID 6469978]; S(8)-aminomethyldihydrolipoylprotein, dihydrolipoylprotein [PMID 15355973].
- Each of AMY1A, AMY1B, AMY1C, AMY2A, AMY2B controls production of dextrin.
- Each of ANPEP, LAP3 controls production of L-cysteine, glycine [PMID 6126478, 12675513]; L-cysteinylglycine.
- AOC2 controls production of ammonia [PMID 17400359, 19588076]; hydrogen peroxide [PMID 4156831, 8255365, 8920635, 9653080, 9924972, 10389141 and 7 more]; N-acetylputrescine, methylamine; 3,4-dihydroxymandelaldehyde, 3,4-dihydroxyphenylacetaldehyde, 3-methoxy-4-hydroxyphenylglycolaldehyde [PMID 8920635, 9653080, 15035803]; (4-hydroxy-3-methoxyphenyl)acetaldehyde [PMID 10867119]; 4-acetamidobutanal [PMID 4156831].
- AOC3 controls production of ammonia [PMID 9653080, 16081681, 17400359, 19588076]; hydrogen peroxide [PMID 2051998, 3111885, 4156831, 7040832, 8255365, 8920635 and 19 more]; 5-aminopentanal, N-acetylputrescine, N-methylputrescine, cadaverine, methylamine; 1-methylpyrrolinium [PMID 2051998, 3111885]; 3,4-dihydroxymandelaldehyde, 3,4-dihydroxyphenylacetaldehyde, 3-methoxy-4-hydroxyphenylglycolaldehyde [PMID 8920635, 9653080, 15035803]; (4-hydroxy-3-methoxyphenyl)acetaldehyde [PMID 10867119]; 4-acetamidobutanal [PMID 4156831].
- AOX1 controls production of (5-hydroxyindol-3-yl)acetaldehyde, 1-methylnicotinamide, 2,5-dihydroxybenzaldehyde, 2,5-dihydroxybenzoic acid, N-methyl-4-pyridone-3-carboxamide, N-methyl-6-pyridone-3-carboxamide, all-trans-retinal, all-trans-retinoic acid; hydrogen peroxide [PMID 43154, 6380540, 11050152, 11306106, 14709625, 22279051]; 4-pyridoxic acid [PMID 22279051]; (5-hydroxyindol-3-yl)acetic acid [PMID 11306106].
- APRT controls production of 5-O-phosphono-alpha-D-ribofuranosyl diphosphate, guanine, guanosine 5'-monophosphate.
- ARG1 controls production of L-arginine, L-ornithine; urea [PMID 1008818, 2241902, 2515788, 7649538, 16141327].
- ARSB controls production of leukotriene F4, sulfuric acid.
- ASAH1 controls production of C26-CoA, Ceramide, N-acylphytosphingosine, coenzyme A, fatty acid, phytosphingosine, sphingosine.
- ASL controls production of (N(omega)-L-arginino)succinic acid, L-arginine, fumaric acid.
- ASMT controls production of N-acetylserotonin, S-Adenosyl-L-methionine; S-adenosyl-L-homocysteine [PMID 7989373, 8397829, 8574683]; melatonin [PMID 7989373, 8397829, 20688166].
- ASNS controls production of L-aspartic acid, L-glutamic acid, ammonia; L-asparagine, adenosine 5'-monophosphate [PMID 2564390, 2886907].
- ASPG controls production of ammonia [PMID 24657844]; L-asparagine, L-aspartic acid.
- ASS1 controls production of (N(omega)-L-arginino)succinic acid, L-aspartic acid, L-citrulline, adenosine 5'-monophosphate.
- ATIC controls production of 10-formyltetrahydrofolic acid, 5-formamido-1-(5-phospho-D-ribosyl)imidazole-4-carboxamide, 5-phospho-beta-D-ribosylamine, AICA ribonucleotide, L-Tetrahydro-folic acid, N(1)-(5-phospho-D-ribosyl)glycinamide, N(2)-formyl-N(1)-(5-phospho-D-ribosyl)glycinamide, formic acid, glycine.
- AZIN2 controls production of L-arginine, agmatine.
- B3GALNT1 controls production of Gb4Cer, UDP, UDP-N-acetylgalactosamine, alpha-D-galactosyl-(1->4)-beta-D-galactosyl-(1->4)-beta-D-glucosylceramide.
- B3GALT1 controls production of beta-D-Gal-(1->3)-beta-D-GlcNAc-(1->3)-beta-D-Gal-(1->4)-beta-D-Glc-(1<->1')-Cer [PMID 9582303]; UDP.
- B3GALT2 controls production of UDP, beta-D-Gal-(1->3)-beta-D-GlcNAc-(1->3)-beta-D-Gal-(1->4)-beta-D-Glc-(1<->1')-Cer.
- B3GALT4 controls production of D-Galactose, GA2, UDP, UDP-D-galactose, UDP-alpha-D-galactose, beta-D-Gal-(1->3)-beta-D-GalNAc-(1->4)-beta-D-Gal-(1->4)-beta-D-Glc-(1<->1')-Cer, beta-D-GalNAc-(1->4)-[alpha-Neu5Ac-(2->3)]-beta-D-Gal-(1->4)-beta-D-Glc-(1<->1')-Cer, beta-D-GalNAc-(1->4)-[alpha-Neu5Ac-(2->8)-alpha-Neu5Ac-(2->3)]-beta-D-Gal-(1->4)-beta-D-Glc-(1<->1')-Cer, beta-GalNAc-(1->4)-[alpha-Neu5Ac-(2->8)-alpha-Neu5Ac-(2->8)-alpha-Neu5Ac-(2->3)]-beta-Gal-(1->4)-beta-Glc-(1->1')-Cer; alpha-N-acetylneuraminosyl-(2->3)-[beta-D-galactosyl-(1->3)-N-acetyl-beta-D-galactosaminyl-(1->4)]-beta-D-galactosyl-(1->4)-beta-D-glucosyl-(1<->1')-N-acylsphingosine, beta-D-Gal-(1->3)-beta-D-GalNAc-(1->4)-[alpha-Neu5Ac-(2->8)-alpha-Neu5Ac-(2->3)]-beta-D-Gal-(1->4)-beta-D-Glc-(1<->1')-Cer [PMID 21519903]; beta-Gal-(1->3)-beta-GalNAc-(1->4)-[alpha-Neu5Ac-(2->8)-alpha-Neu5Ac-(2->8)-alpha-Neu5Ac-(2->3)]-beta-Gal-(1->4)-beta-Glc-(1<->1')-Cer [PMID 1606358].
- B3GALT5 controls production of Gb4Cer, UDP, UDP-D-galactose, UDP-alpha-D-galactose; beta-D-Gal-(1->3)-beta-D-GlcNAc-(1->3)-beta-D-Gal-(1->4)-beta-D-Glc-(1<->1')-Cer [PMID 3349045]; beta-D-Galp-(1->3)-beta-D-GalpNAc-(1->3)-alpha-D-Galp-(1->4)-beta-D-Galp-(1->4)-beta-D-Glcp-(1<->1')-Cer [PMID 10837462].
- B3GALT6 controls production of Gal-Gal-Xyl-Ser (linker glycan), UDP.
- B3GAT2 controls production of UDP, beta-D-GlcpA-(1->3)-beta-D-Galp-(1->3)-beta-D-Galp-(1->4)-beta-D-Xylp.
- Each of B3GNT3, B4GAT1 controls production of UDP, beta-D-GlcpNAc-(1->3)-beta-D-Galp-(1->4)-beta-D-GlcpNAc-(1->3)-beta-D-Galp-(1->4)-beta-D-Glcp-(1<->1')-Cer.
- Each of B3GNT5, B4GALT2 controls production of UDP, beta-D-galactosyl-(1->4)-N-acetyl-beta-D-glucosaminyl-(1->3)-beta-D-galactosyl-(1->4)-beta-D-glucosylceramide.
- B3GNT6 controls production of 1,10-phenanthroline, N-acetyl-beta-D-glucosaminyl-(1->3)-N-acetyl-D-galactosaminyl group, UDP, UDP-N-acetyl-alpha-D-glucosamine.
- B4GALNT1 controls production of GA2, N-Acetyl-D-galactosamine, N-acetylneuraminyl-(2->8)-N-acetylneuraminyl-(2->8)-N-acetylneuraminyl-(2->3)-beta-D-galactosyl-(1->4)-beta-D-glucosyl-(1<->1')-N-acylsphingosine, UDP, UDP-N-acetylgalactosamine, alpha-N-acetylneuraminyl-(2->3)-beta-D-galactosyl-(1->4)-beta-D-glucosyl-(1<->1')-ceramide, alpha-Neu5NAc-(2->8)-alpha-Neu5NAc-(2->3)-beta-D-Gal-(1->4)-beta-D-Glc-(1<->1')-Cer, beta-D-galactosyl-(1->4)-beta-D-glucosyl-(1<->1)-N-acylsphingosine, beta-GalNAc-(1->4)-[alpha-Neu5Ac-(2->8)-alpha-Neu5Ac-(2->8)-alpha-Neu5Ac-(2->3)]-beta-Gal-(1->4)-beta-Glc-(1->1')-Cer; beta-D-GalNAc-(1->4)-[alpha-Neu5Ac-(2->8)-alpha-Neu5Ac-(2->3)]-beta-D-Gal-(1->4)-beta-D-Glc-(1<->1')-Cer [PMID 1601877, 7890749, 11018043, 23746551, 29802621]; beta-D-GalNAc-(1->4)-[alpha-Neu5Ac-(2->3)]-beta-D-Gal-(1->4)-beta-D-Glc-(1<->1')-Cer [PMID 1601877].
- B4GALT1 controls production of UDP, beta-D-Gal-(1->4)-beta-D-GlcNAc-(1->3)-beta-D-Gal-(1->4)-beta-D-GlcNAc-(1->3)-beta-D-Gal-(1->4)-beta-D-Glc-(1<->1')-Cer, beta-D-galactosyl-(1->4)-N-acetyl-beta-D-glucosaminyl-(1->3)-beta-D-galactosyl-(1->4)-beta-D-glucosylceramide; lactose [PMID 806951, 11419947, 11947697].
- B4GALT3 controls production of 7-methylguanosine 5'-phosphate(1+), N(4)-\{N-acetyl-beta-D-glucosaminyl-(1->2)-alpha-D-mannosyl-(1->3)-[N-acetyl-beta-D-glucosaminyl-(1->2)-alpha-D-mannosyl-(1->6)]-beta-D-mannosyl-(1->4)-N-acetyl-beta-D-glucosaminyl-(1->4)-[alpha-L-fucosyl-(1->6)]-N-acetyl-beta-D-glucosaminyl\}-L-asparagine, UDP, UDP-D-galactose, UDP-alpha-D-galactose, beta-D-Gal-(1->4)-beta-D-GlcNAc-(1->3)-beta-D-Gal-(1->4)-beta-D-GlcNAc-(1->3)-beta-D-Gal-(1->4)-beta-D-Glc-(1<->1')-Cer, beta-D-galactosyl-(1->4)-N-acetyl-beta-D-glucosaminyl-(1->3)-beta-D-galactosyl-(1->4)-beta-D-glucosylceramide.
- B4GALT4 controls production of UDP, beta-D-Gal-(1->4)-beta-D-GlcNAc-(1->3)-beta-D-Gal-(1->4)-beta-D-GlcNAc-(1->3)-beta-D-Gal-(1->4)-beta-D-Glc-(1<->1')-Cer, beta-D-galactosyl-(1->4)-N-acetyl-beta-D-glucosaminyl-(1->3)-beta-D-galactosyl-(1->4)-beta-D-glucosylceramide.
- B4GALT6 controls production of D-glucosyl-N-acylsphingosine, UDP, UDP-D-galactose; beta-D-galactosyl-(1->4)-beta-D-glucosyl-(1<->1)-N-acylsphingosine [PMID 10320813, 11172001, 23882130, 24498430, 33673027].
- B4GALT7 controls production of Gal-Xyl-Ser (linker glycan), UDP.
- BAAT controls production of choloyl-CoA, coenzyme A, glycocholic acid, hexadecanoic acid, palmitoyl-CoA, taurocholic acid; glycine [PMID 11980911]; taurine [PMID 10884298, 11980911].
- BCAT2 controls production of (S)-3-methyl-2-oxovaleric acid, 2-oxoglutaric acid, 3-methyl-2-oxobutanoic acid, 4-methyl-2-oxopentanoic acid, L-alanine, L-glutamic acid, ammonia, hydrogen peroxide, pyruvic acid; L-isoleucine, L-leucine, L-valine [PMID 6933702, 9165094].
- Each of BCKDHA, BCKDHB controls production of (S)-3-methyl-2-oxovaleric acid, 2-Methyl-1-hydroxybutyl-ThPP, 2-methyl-1-hydroxypropylthiamine diphosphate, 3-Methyl-1-hydroxybutyl-ThPP, 3-methyl-2-oxobutanoic acid, 4-methyl-2-oxopentanoic acid, Enzyme N6-(lipoyl)lysine, [Dihydrolipoyllysine-residue (2-methylpropanoyl)transferase] S-(2-methylbutanoyl)dihydrolipoyllysine, [Dihydrolipoyllysine-residue (2-methylpropanoyl)transferase] S-(2-methylpropanoyl)dihydrolipoyllysine, [Dihydrolipoyllysine-residue (2-methylpropanoyl)transferase] S-(3-methylbutanoyl)dihydrolipoyllysine, thiamine(1+) diphosphate.
- BDH1 controls production of acetoacetic acid [PMID 1639787]; (R)-3-hydroxybutyric acid.
- BHMT controls production of 5-methyltetrahydrofolic acid, 5-methyltetrahydropteroyltri-L-glutamic acid, L-Tetrahydro-folic acid, L-homocysteine, S-Adenosyl-L-methionine, S-adenosyl-L-homocysteine, tetrahydropteroyltri-L-glutamic acid; L-methionine [PMID 9281325].
- BPNT1 controls production of 3'-phospho-5'-adenylyl sulfate, 5'-adenylyl sulfate.
- BTD controls production of biotin [PMID 5867120, 6883721, 7509806, 7758201, 8001986, 8593541 and 4 more]; L-lysine, biocytin.
- C1GALT1 controls production of UDP-D-galactose, UDP-alpha-D-galactose.
- CAD controls production of (S)-dihydroorotic acid, L-glutamic acid, N-carbamoyl-L-aspartic acid, carbamoyl phosphate.
- CBS controls production of L-homocysteine, L-serine; L-cystathionine [PMID 10052942, 11524006].
- CD38 controls production of ADP-D-ribose, H2O, NAD; nicotinamide [PMID 8253715, 8394137, 8527488, 10331643, 11866528, 16690024 and 1 more].
- CDA controls production of ammonia; uridine [PMID 7923172, 8001985, 8422236, 14744791, 15087440, 15689149].
- CDIPT controls production of 1-phosphatidyl-1D-myo-inositol, CDP-diacylglycerol, CMP; myo-inositol [PMID 2425833].
- CDS1 controls production of CTP, phosphatidic acid; CDP-diacylglycerol [PMID 9115637].
- CEPT1 controls production of 1-(alk-1-enyl)-2-acyl-sn-glycero-3-phosphoethanolamine, 1-O-(alk-1-enyl)-2-O-acylglycerol, 1-alkyl-2-acetyl-sn-glycerol, 1-alkyl-2-acyl-sn-glycerol, CDP-choline, CDP-ethanolamine, CMP, CMP-2-aminoethylphosphonate, Lecithin, O-phosphoethanolamine, PAF, diglyceride; 1,2-diacyl-sn-glycerol, phosphatidylethanolamine [PMID 10191259, 12221122]; 1-alkyl-2-acyl-sn-glycero-3-phosphoethanolamine [PMID 226153].
- CERS1 controls production of C26-CoA, N-acylphytosphingosine, coenzyme A, phytosphingosine.
- CES2 controls production of benzoic acid, cocaine, ecgonine methyl ester.
- CES5A controls production of benzoic acid, benzoyl-CoA, cocaine, coenzyme A, ecgonine methyl ester.
- CHKA controls production of PHOSPHOCHOLINE, choline, ethanolamine; O-phosphoethanolamine [PMID 11044454, 19915674].
- CHPF2 controls production of (2S)-2-hydroxy monocarboxylic acid, UDP, UDP-alpha-D-glucuronic acid.
- CHPT1 controls production of 1-(alk-1-enyl)-2-acyl-sn-glycero-3-phosphoethanolamine, 1-O-(alk-1-enyl)-2-O-acylglycerol, 1-alkyl-2-acetyl-sn-glycerol, 1-alkyl-2-acyl-sn-glycero-3-phosphoethanolamine, 1-alkyl-2-acyl-sn-glycerol, CDP-choline, CDP-ethanolamine, CMP, CMP-2-aminoethylphosphonate, Lecithin, O-phosphoethanolamine, PAF, diglyceride; 1,2-diacyl-sn-glycerol, phosphatidylethanolamine [PMID 10191259, 12221122].
- CHSY1 controls production of (2S)-2-hydroxy monocarboxylic acid, UDP, UDP-N-acetylgalactosamine, cystine.
- CKMT2 controls production of creatine [PMID 1917943, 2914937]; N-phosphocreatine.
- CMAS controls production of CMP-N-acetyl-beta-neuraminic acid, Neu5Ac [PMID 27380425]; CTP.
- CMBL controls production of 2,5-Dichloro-carboxymethylenebut-2-en-4-olide, 4-Fluoromuconolactone, C12835, cis-2-chloro-4-carboxymethylenebut-2-en-1,4-olide, hydrogen fluoride, maleylacetic acid.
- CNDP1 controls production of beta-alanine [PMID 4026801]; N(pros)-methyl-L-histidine.
- COASY controls production of 3'-dephospho-CoA, Phosphopantetheine, coenzyme A.
- COMT controls production of 3,4-dihydroxymandelic acid, 3-Methoxy-4-hydroxyphenylethyleneglycol, L-Metanephrine, L-Normetanephrine, S-Adenosyl-L-methionine, vanillylmandelic acid; 3-methoxytyramine [PMID 1847521, 7057187, 10581325, 18794526, 18953341, 20976142]; S-adenosyl-L-homocysteine [PMID 1847521].
- COQ2 controls production of 4-hydroxybenzoic acid, C05848, Nonaprenyl-4-hydroxybenzoate, Polyprenyl diphosphate, Solanesyl diphosphate.
- COQ3 controls production of 2-Polyprenyl-3-methyl-5-hydroxy-6-methoxy-1,4-benzoquinone, 3-Polyprenyl-4-hydroxy-5-methoxybenzoate, 3-demethylubiquinone-8, 3-hexaprenyl-4,5-dihydroxybenzoic acid, 3-hexaprenyl-4-hydroxy-5-methoxybenzoic acid, C17554, S-Adenosyl-L-methionine, ubiquinone-8, ubiquinones; S-adenosyl-L-homocysteine [PMID 1965190, 7380842, 10777520, 11051212].
- COQ5 controls production of 2-Polyprenyl-3-methyl-6-methoxy-1,4-benzoquinone, 2-Polyprenyl-6-methoxy-1,4-benzoquinone, 2-hexaprenyl-6-methoxy-1,4-benzoquinone, 2-hexaprenyl-6-methoxy-3-methyl-1,4-benzoquinone, S-Adenosyl-L-methionine, S-adenosyl-L-homocysteine.
- COQ6 controls production of 2-Polyprenyl-6-methoxy-1,4-benzoquinone, 2-Polyprenyl-6-methoxyphenol, 2-hexaprenyl-6-methoxy-1,4-benzoquinone, 2-hexaprenyl-6-methoxyphenol.
- COQ7 controls production of 2-Polyprenyl-3-methyl-5-hydroxy-6-methoxy-1,4-benzoquinone, 2-Polyprenyl-3-methyl-6-methoxy-1,4-benzoquinone, 2-hexaprenyl-6-methoxy-3-methyl-1,4-benzoquinone, 3-demethylubiquinone-8.
- CPOX controls production of 5'-deoxyadenosine, L-methionine, S-Adenosyl-L-methionine, coproporphyrinogen III; protoporphyrinogen [PMID 11248690, 19339664].
- CPS1 controls production of carbamoyl phosphate.
- CRLS1 controls production of CDP-diacylglycerol, CMP, phosphatidylglycerol; glycerol [PMID 16678169]; cardiolipin [PMID 10799718, 16547353, 16678169].
- CSAD controls production of 3-sulfino-L-alanine, hypotaurine.
- CSGALNACT2 controls production of UDP, UDP-N-acetylgalactosamine, beta-D-GlcpA-(1->3)-beta-D-Galp-(1->3)-beta-D-Galp-(1->4)-beta-D-Xylp.
- CTH controls production of ammonia [PMID 6456763, 10212249, 11578145, 16037612, 16444005, 17451884 and 2 more]; L-cysteine [PMID 10727430, 15189131]; 2-oxobutanoic acid [PMID 6456763, 10212249, 11578145, 16037612, 16444005, 19261609].
- CTPS1 controls production of CTP, L-glutamic acid.
- CYP11A1 controls production of (22R)-22-hydroxycholesterol, 20-hydroxycholesterol, oxidized adrenodoxin; pregnenolone [PMID 11226075, 16054388, 16232916, 19900470]; 4-methylpentanal [PMID 16232916].
- CYP11B1 controls production of corticosterone [PMID 16054388]; cortisol [PMID 1741400, 2592361, 9536209, 16054388, 19900470, 22172629]; oxidized ferredoxin.
- CYP11B2 controls production of oxidized adrenodoxin; 18-hydroxycorticosterone [PMID 2256920, 2592361].
- CYP17A1 controls production of acceptor; 17alpha-hydroxypregnenolone [PMID 7893148, 10406467, 16030167, 17194026, 17386955, 29100959].
- CYP1A1 controls production of estriol.
- CYP1A2 controls production of hydrogen peroxide [PMID 25061110]; formaldehyde [PMID 8553685]; 1,7-dimethylxanthine [PMID 1302044, 8553685, 19215233, 31132250]; 1,7-dimethyluric acid, caffeine; 1-methyl-7H-xanthine [PMID 19215233].
- CYP21A2 controls production of acceptor; 11-deoxycorticosterone [PMID 1864962, 3038528, 3487786, 16541276, 17194026, 18381579 and 1 more]; 11-deoxycortisol [PMID 1864962, 3038528, 3487786, 16541276, 18381579, 18381580].
- CYP27A1 controls production of 3alpha,7alpha-dihydroxy-5beta-cholestan-26-oic acid, 5beta-cholestane-3alpha,7alpha,12alpha-triol, 5beta-cholestane-3alpha,7alpha,26-triol, 5beta-cholestane-3alpha,7alpha-diol; 3alpha,7alpha,12alpha-trihydroxy-5beta-cholestan-26-al, 3alpha,7alpha-dihydroxy-5beta-cholestan-26-al [PMID 1708392, 9660774]; 5beta-cholestane-3alpha,7alpha,12alpha,26-tetrol [PMID 1708392, 2019602, 9660774]; 3alpha,7alpha,12alpha-trihydroxy-5beta-cholestan-26-oic acid [PMID 1708392, 9210654, 9660774].
- CYP27B1 controls production of calcitriol [PMID 9333115, 10518789, 11856765, 12855575, 14671156, 15208365 and 3 more]; calcidiol.
- CYP2B6 controls production of 11,14,15-trihydroxy-(5Z,8Z,12E)-icosatrienoic acid, 11H-14,15-EETA, 15(S)-HPETE, 15H-11,12-EETA, arachidonic acid; 14,15-EET, 5,6-EET, 8,9-EET [PMID 8631948, 8651708, 8913342, 11451964].
- CYP2C18 controls production of 11,14,15-trihydroxy-(5Z,8Z,12E)-icosatrienoic acid, 11H-14,15-EETA, 15(S)-HPETE, 15H-11,12-EETA, arachidonic acid; 14,15-EET, 5,6-EET, 8,9-EET [PMID 8651708].
- Each of CYP2C19, CYP2C8 controls production of 11,14,15-trihydroxy-(5Z,8Z,12E)-icosatrienoic acid, 11H-14,15-EETA, 15(S)-HPETE, 15H-11,12-EETA, 5,6-EET, arachidonic acid; 14,15-EET, 8,9-EET [PMID 7625847, 8631948, 9866708, 15258110].
- CYP2C9 controls production of 11,14,15-trihydroxy-(5Z,8Z,12E)-icosatrienoic acid, 11H-14,15-EETA, 15(S)-HPETE, 15H-11,12-EETA, arachidonic acid; 14,15-EET, 8,9-EET [PMID 7625847, 8631948, 8651708, 9866708, 15258110]; 5,6-EET [PMID 8651708].
- CYP2J2 controls production of 11,12,15-THETA, 11,14,15-trihydroxy-(5Z,8Z,12E)-icosatrienoic acid, 11H-14,15-EETA, 15(S)-HPETE, 15H-11,12-EETA, arachidonic acid; 14,15-EET, 8,9-EET [PMID 7625847, 8631948, 8651708, 8913342, 9866708, 11451964 and 1 more]; 5,6-EET [PMID 8631948, 8651708, 8913342, 11451964, 15258110].
- CYP2R1 controls production of calcidiol [PMID 12867411, 15128933, 15465040, 18511070]; calciol.
- CYP3A43 controls production of 1,7-dimethylxanthine, 1-methyl-7H-xanthine, formaldehyde; 16alpha-hydroxyestrone [PMID 10337002, 12038704].
- CYP4A22 controls production of 11,12-EET, 11,14,15-trihydroxy-(5Z,8Z,12E)-icosatrienoic acid, 11H-14,15-EETA, arachidonic acid.
- CYP51A1 controls production of 4alpha-methyl-5alpha-ergosta-8,14,24(28)-trien-3beta-ol, formic acid, lanosterol, obtusifoliol; 4,4-dimethyl-5alpha-cholesta-8,14,24-trien-3beta-ol [PMID 2007571, 3771545, 8619637, 11969204, 20149798].
- CYP7A1 controls production of cholesterol [PMID 30709899]; 7alpha-hydroxycholesterol [PMID 2384150, 12093894, 12543708, 21147774].
- DAD1 controls production of (2,3,3-trimethyl-5-oxocyclopent-3-enyl)acetyl-CoA, G00008, glycan G00008; dolichyl diphosphate [PMID 8413235, 9367678].
- DAO controls production of 2-Oxo-5-aminovalerate, D-alpha-amino acid, D-ornithine, ammonia, glycine; hydrogen peroxide [PMID 8103425, 9153402, 16141519, 16616139, 17088322]; glyoxylic acid [PMID 16616139, 17088322]; 2-oxo monocarboxylic acid [PMID 16616139].
- DBH controls production of (R)-noradrenaline, Dehydroascorbate.
- DCT controls production of 5,6-dihydroxyindole-2-carboxylic acid.
- DCXR controls production of xylitol [PMID 4392213, 6821187, 8722620, 11882650, 15103634, 22042873 and 1 more]; L-xylulose [PMID 6821187, 11882650].
- DDC controls production of L-tryptophan, dopamine, tryptamine.
- DEGS1 controls production of Ceramide, N-acylsphinganine, acceptor, hydrogen donor.
- Each of DGUOK, NT5C1B, NT5C3A, NT5E, NT5M controls production of 2'-deoxyguanosine, 2'-deoxyguanosine 5'-monophosphate.
- DHCR24 controls production of 24-methylenecholesterol, 5alpha-cholesta-7,24-dien-3beta-ol, 7-dehydrodesmosterol, campesterol, cholesta-5,7-dien-3beta-ol; 5alpha-cholest-7-en-3beta-ol [PMID 3037232, 11519011, 17984220, 19520779, 19520780].
- DHCR7 controls production of cholesterol [PMID 9465114, 9634533, 9653161, 9683613, 14404284, 15670717 and 3 more]; cholesta-5,7-dien-3beta-ol [PMID 16446309]; 24-methylenecholesterol, ergosta-5,7,24(28)-trien-3beta-ol.
- DHFR controls production of L-Tetrahydro-folic acid, dihydrofolic acid; folic acid [PMID 21310277].
- DHODH controls production of (S)-dihydroorotic acid, 1,4-benzoquinone, fumaric acid, hydroquinone, orotic acid, succinic acid.
- Each of DHRS3, DHRS4 controls production of all-trans-retinol [PMID 9705317, 11245473, 12036956, 12226107, 12680773, 18039331 and 1 more]; all-trans-retinal.
- DHRS4L2 controls production of all-trans-retinal, all-trans-retinol.
- DHRS9 controls production of all-trans-retinol [PMID 12618084]; all-trans-retinal [PMID 1889753, 2935875, 3013304, 9228021, 9677409, 10329026 and 2 more].
- Each of DLD, DLST, OGDH, OGDHL controls production of 2-oxoglutaric acid, Enzyme N6-(dihydrolipoyl)lysine, Enzyme N6-(lipoyl)lysine, [Dihydrolipoyllysine-residue succinyltransferase] S-succinyldihydrolipoyllysine, coenzyme A, oxidized ferredoxin, reduced ferredoxin, succinyl-CoA.
- DOLK controls production of CDP, CTP, dolichol, dolichyl phosphate.
- DPAGT1 controls production of UDP-N-acetyl-alpha-D-glucosamine, dolichyl phosphate, uridine 5'-monophosphate; N-acetyl-D-glucosaminyldiphosphodolichol [PMID 9451016, 12872255, 22742743].
- Each of DPM2, PIGA, PIGC, PIGH, PIGP, PIGQ, PIGY controls production of 1-phosphatidyl-1D-myo-inositol, 6-(N-acetyl-alpha-D-glucosaminyl)-1-phosphatidyl-1D-myo-inositol, UDP, UDP-N-acetyl-alpha-D-glucosamine.
- DPYD controls production of 5,6-dihydrothymine, 5,6-dihydrouracil [PMID 1512248, 8083224, 8221682, 14705962]; thymine, uracil [PMID 1512248, 8221682].
- DPYS controls production of 3-ureidoisobutyric acid, 5,6-dihydrothymine, 5,6-dihydrouracil, N-carbamoyl-beta-alanine.
- DTYMK controls production of dTDP, dTMP.
- Each of DUT, ITPA controls production of dUMP.
- EARS2 controls production of Glu-tRNA(Glu), adenosine 5'-monophosphate.
- EBP controls production of 5alpha-cholesta-7,24-dien-3beta-ol [PMID 2422166, 9894009, 10391218, 10391219, 12133002]; 5alpha-cholest-8-en-3beta-ol [PMID 11111101]; 5alpha-cholest-7-en-3beta-ol [PMID 10391218, 10391219, 11111101, 11969204, 14404284, 26114596]; 24-methylidenelophenol, 4alpha-Methylfecosterol, zymosterol.
- ECHS1 controls production of (3S)-3-Hydroxyadipyl-CoA, (E)-hexadec-2-enoyl-CoA, (S)-3-hydroxypalmitoyl-CoA, (S)-3-hydroxytetradecanoyl-CoA, 5-Carboxy-2-pentenoyl-CoA, trans-dec-2-enoyl-CoA, trans-dodec-2-enoyl-CoA, trans-hex-2-enoyl-CoA, trans-oct-2-enoyl-CoA, trans-tetradec-2-enoyl-CoA; (S)-3-hydroxylauroyl-CoA [PMID 1730577, 13295248]; (S)-3-hydroxyisobutyryl-CoA [PMID 9073515, 26251176]; (S)-3-hydroxyhexanoyl-CoA, (S)-3-hydroxyoctanoyl-CoA [PMID 13295248]; (S)-3-hydroxydecanoyl-CoA [PMID 1730577, 1912723, 7318031, 13295248].
- Each of EHHADH, HADH, TUBA8 controls production of (3S)-3-Hydroxyadipyl-CoA, (S)-3-Hydroxy-2-methyl-butanoyl-CoA, (S)-3-Hydroxy-2-methyl-propanoic acid, (S)-3-hydroxybutanoyl-CoA, (S)-methylmalonaldehydic acid, 2-methylacetoacetyl-CoA, 3-oxoadipyl-CoA, acetoacetyl-CoA.
- Each of ENO1, ENO2, ENO3 controls production of 2-phospho-D-glyceric acid, phosphoenolpyruvic acid.
- ENPP1 controls production of 3'-dephospho-CoA, Phosphopantetheine.
- EPHX2 controls production of 11,12-EET, 14,15-EET, 5,6-EET, 8,9-EET, ethylene glycol, oxirane; (5Z,11Z,14Z)-8,9-dihydroxyicosatrienoic acid, (5Z,8Z,11Z)-14,15-dihydroxyicosatrienoic acid, (5Z,8Z,14Z)-11,12-dihydroxyicosatrienoic acid, 5,6-DHET [PMID 12468260, 15096040].
- EXT1 controls production of UDP, UDP-alpha-D-glucuronic acid, alpha-N-Acetyl-D-glucosaminyl-(1->4)-beta-D-glucuronosyl-(1->3)-beta-D-galactosyl-(1->3)-beta-D-galactosyl-(1->4)-beta-D-xylosylproteoglycan, GlcA-GlcNAc-GlcA-Gal-Gal-Xyl-Ser (heparan chain).
- EXTL1 controls production of UDP, UDP-N-acetyl-alpha-D-glucosamine, alpha-D-GlcNAc-(1->4)-beta-D-GlcA-(1->4)-alpha-D-GlcNAc-(1->4)-beta-D-GlcA-(1->3)-beta-D-Gal-(1->3)-beta-D-Gal-(1->4)-beta-D-Xyl-(1->3)-L-Ser, GlcA-GlcNAc-GlcA-Gal-Gal-Xyl-Ser (heparan chain).
- FASN controls production of (R)-3-Hydroxydodecanoyl-[acp], 3-Oxodecanoyl-[acp], 3-Oxododecanoyl-[acp], 3-Oxooctanoyl-[acp], 3-Oxotetradecanoyl-[acp], 3-oxopalmitoyl-[acyl-carrier protein], 5-(N,N-hexamethylene)amiloride, Butyryl-[acp], Hexanoyl-[acp], acetoacetyl-[acp], decanoyl-[acyl-carrier protein], myristoyl-[acyl-carrier protein], octanoyl-[acyl-carrier protein], palmitoyl-[acyl-carrier protein], trans-Dec-2-enoyl-[acp], trans-Dodec-2-enoyl-[acp], trans-Hexadec-2-enoyl-[acp], trans-Tetradec-2-enoyl-[acp]; trans-Hex-2-enoyl-[acp] [PMID 7567999]; hexadecanoic acid [PMID 2669958, 11756679, 12689621, 15507492]; (R)-3-Hydroxyhexanoyl-[acp], 3-Oxohexanoyl-[acp] [PMID 4452359, 6137188, 7567999, 7834997, 8962082, 11750882]; holo-[acyl-carrier protein] [PMID 11756679, 15507492].
- FAXDC2 controls production of 14-demethyllanosterol, 4a-Carboxy-4b-methyl-5a-cholesta-8,24-dien-3b-ol.
- FBP1 controls production of D-Fructose 1,6-bisphosphate, D-Fructose 6-phosphate, adenosine 5'-monophosphate, beta-D-fructofuranose 1,6-bisphosphate, beta-D-fructofuranose 6-phosphate.